BCAS1 (Homo sapiens): relations recorded in Comparative Toxicogenomics Database

BCAS1 is affected by 17beta-estradiol [PMID 21185374, 31614463]; 17beta-hydroxy-17-methylestra-4,9,11-trien-3-one [PMID 17010196]; 2,3,7,8-tetrachlorodibenzodioxine [PMID 29704546]; CH-223191 [PMID 29704546]; N(alpha)-methyl-L-tryptophan [PMID 31054353]; aflatoxin B1 [PMID 21641981, 30157460]; benzo[a]pyrene [PMID 21871943, 22228805, 27901495, 32234424]; butanal [PMID 26079696]; cadmium atom [PMID 24376830]; cadmium dichloride [PMID 21457566]; calcitriol [PMID 16002434, 21592394]; copper(II) sulfate [PMID 19549813]; cyclosporin A [PMID 27989131]; iron dichloride [PMID 35984750]; menadione [PMID 20044591]; paracetamol [PMID 26690555]; pentanal [PMID 26079696]; raloxifene hydrochloride [PMID 21185374]; silicon dioxide [PMID 25895662]; sodium arsenite [PMID 28589171, 29301061]; testosterone [PMID 21592394]; urethane [PMID 28818685]; valproic acid [PMID 28001369, 29154799].